Organism: Homo sapiens

Regulation collected from pathway and interaction resources:
1. CBFB (Core-binding factor subunit beta) activates [this gene product] [BioGRID, HINT, HPRD, HuRI, InnateDB, IntAct, Lit-BM-17, SIGNOR, SPIKE, Wang; PMID 10856244, 14729951, 11276260, 17431401, 25678665, 2845103, 28536267, 33961781, 34591612, 35914814, 9751710, 24522927, 11742995, 14752096, 15331439, 20195544, 22498736, 23333304, 26598521, 11179217, 17145710]
2. CDK6 (Cyclin-dependent kinase 6) activates (majority of sources) or inhibits [this gene product] [HPRD, IntAct, Lit-BM-17, PhosphoSite, SIGNOR, SPIKE, Wang, iPTMnet; PMID 17431401, 25241761, 15475366, 16046550, 17015473, 17023045, 18261462, 20478528, 22531928, 21059642]
3. HIPK2 (Homeodomain-interacting protein kinase 2) acts on [this gene product] [HPRD, HPRD-phos, IntAct, PhosphoSite, REACH, Reactome, SPIKE, Sparser, dbPTM, iPTMnet; PMID 16917507, 169175071, 18695000, 34673281, 8668214, 20478528, 19690332]
4. CDK1 (Cyclin-dependent kinase 1) activates (majority of sources) or inhibits [this gene product] [HPRD, PhosphoSite, REACH, SIGNOR, Sparser, iPTMnet; PMID 18003885, 21059642, 16046550, 17015473, 19386523, 25914884]
5. CDK2 (Cyclin-dependent kinase 2) activates (majority of sources) or inhibits [this gene product] [HPRD, NetworKIN, PhosphoSite, REACH, SIGNOR, iPTMnet; PMID 17570479, 16046550, 17015473, 25914884]
6. EP300 (Histone acetyltransferase p300) acts on [this gene product] [HINT, HPRD, SPIKE, iPTMnet; PMID 14752096, 16917507]
7. KAT6A (Histone acetyltransferase KAT6A) activates [this gene product] [HPRD, SIGNOR; PMID 16702405, 11742995]
8. KMT2A (Histone-lysine N-methyltransferase 2A) activates [this gene product] [SIGNOR; PMID 22012064, 23817177]
9. TLE1 (Transducin-like enhancer protein 1) inhibits [this gene product] [HPRD, Lit-BM-17, SPIKE, Wang; PMID 9751710, 17145710]
10. ACTL6A+ARID1A+ARID1B+ARID2+SMARCA4+SMARCB1+SMARCC1+SMARCC2+SMARCD1+SMARCE1 complex activates [this gene product] [SIGNOR; PMID 20506188]
11. CARM1 (Histone-arginine methyltransferase CARM1) inhibits [this gene product] [SIGNOR; PMID 24332853]
12. CCNA2+CDK2 complex inhibits [this gene product] [SIGNOR; PMID 17015473]
13. CCNB1+CDK1 complex activates [this gene product] [SIGNOR; PMID 21059642]
14. CCND3+CDK6 complex activates [this gene product] [SIGNOR; PMID 21059642]
15. DPF2 (Zinc finger protein ubi-d4) inhibits [this gene product] [SIGNOR; PMID 24332853]
16. GATA1 (Erythroid transcription factor) activates [this gene product] [SIGNOR; PMID 17725493]
17. KAT6A+KAT6B complex activates [this gene product] [SIGNOR; PMID 11742995]
18. MAPK1 (Mitogen-activated protein kinase 1) activates (majority of sources) or inhibits [this gene product] [HPRD, PhosphoSite, SIGNOR, Wang, iPTMnet; PMID 16046550]
19. MECOM (Histone-lysine N-methyltransferase MECOM) inhibits [this gene product] [SIGNOR; PMID 17575132]
20. MIR17HG (Putative microRNA 17 host gene protein) inhibits [this gene product] [SPIKE; PMID 17589498]
21. PAK4 (Serine/threonine-protein kinase PAK 4) acts on [this gene product] [PhosphoSite, Sparser; PMID 32549768]
22. PIM1 (Serine/threonine-protein kinase pim-1) activates [this gene product] [SIGNOR; PMID 16684349]
23. RAD21 (Double-strand-break repair protein rad21 homolog) inhibits [this gene product] [SIGNOR; PMID 26607380]
24. SRC (Proto-oncogene tyrosine-protein kinase Src) activates [this gene product] [SIGNOR; PMID 26598521]
25. Signalling regulators without a cited paper, each acts on [this gene product]: MAPK3 [HPRD, PhosphoSite, iPTMnet]
26. Signalling regulators without a cited paper, each inhibits [this gene product]: RUNX1T1 [Wang]; TBX21 [KEGG]
27. Signalling regulators without a cited paper, each activates [this gene product]: RUNX3, TP63 [Wang]
28. [this gene product] ([this gene product]) induces transcription of [this gene product] [ExTRI, JASPAR, PAZAR, ReMap, DoRothEA confidence B; PMID 10717473, 12771199, 14970218, 16964375, 17213321, 17592252, 17692541, 18271940, 18474616, 19321859, 21576367, 21750091, 22451420, 22689058, 22983443, 23064151, 25043025, 8876234, 20019798]
29. RUNX3 (Runt-related transcription factor 3) represses transcription of [this gene product] [ARACNe-GTEx, ExTRI, HOCOMOCO, JASPAR, NTNU.Curated, ReMap, TFactS, TRRUST, DoRothEA confidence A; PMID 15688019, 17488194, 19403666]
30. ERG (Transcriptional regulator ERG) induces transcription of [this gene product] [ExTRI, NTNU.Curated, ReMap, DoRothEA confidence D; PMID 21245161, 22983443]
31. AR (Androgen receptor) regulates transcription of [this gene product] [HTRIdb, PAZAR, ReMap, DoRothEA confidence B; PMID 20610535]
32. ARID5B (AT-rich interactive domain-containing protein 5B) induces transcription of [this gene product] [SIGNOR; PMID 29326336]
33. CBFB (Core-binding factor subunit beta) induces transcription of [this gene product] [TRRUST; PMID 24648201]
34. CTCF (Transcriptional repressor CTCF) represses transcription of [this gene product] [ExTRI, NTNU.Curated, PAZAR, ReMap, DoRothEA confidence B; PMID 24321385]
35. DNMT1 (DNA (cytosine-5)-methyltransferase 1) induces transcription of [this gene product] [ExTRI, NTNU.Curated; PMID 15735013]
36. ESR1 (Estrogen receptor) regulates transcription of [this gene product] [HTRIdb, PAZAR, ReMap, DoRothEA confidence B; PMID 18414489]
37. FLI1 (Friend leukemia integration 1 transcription factor) induces transcription of [this gene product] [ExTRI, NTNU.Curated, ReMap, DoRothEA confidence D; PMID 22983443]
38. FOXP3 (Forkhead box protein P3) regulates transcription of [this gene product] [HTRIdb; PMID 20554955]
39. GATA1 (Erythroid transcription factor) induces transcription of [this gene product] [ReMap, TRRUST, DoRothEA confidence B; PMID 16628190]
40. HBP1 (HMG box-containing protein 1) induces transcription of [this gene product] [ReMap, TFactS, DoRothEA confidence A; PMID 16179914]
41. HIF1A (Hypoxia-inducible factor 1-alpha) regulates transcription of [this gene product] [ARACNe-GTEx, HTRIdb, PAZAR, ReMap, DoRothEA confidence B; PMID 19828020]
42. HLF (Transcription factor HLF) represses transcription of [this gene product] [ARACNe-GTEx, TRRUST, DoRothEA confidence A; PMID 11486032]
43. L3MBTL1 (Lethal(3)malignant brain tumor-like protein 1) represses transcription of [this gene product] [ExTRI, NTNU.Curated, TRRUST, DoRothEA confidence D; PMID 18474616]
44. MYB (Transcriptional activator Myb) represses transcription of [this gene product] [Pavlidis2021, ReMap, RegNetwork, TRED, DoRothEA confidence B; PMID 21317192]
45. PITX1 (Pituitary homeobox 1) represses transcription of [this gene product] [TRRUST, DoRothEA confidence D; PMID 21425961]
46. PRDM14 (PR domain zinc finger protein 14) regulates transcription of [this gene product] [PAZAR, ReMap, DoRothEA confidence B; PMID 20953172]
47. RAD21 (Double-strand-break repair protein rad21 homolog) represses transcription of [this gene product] [SIGNOR; PMID 24321385]
48. RUNX2 (Runt-related transcription factor 2) represses transcription of [this gene product] [ARACNe-GTEx, ExTRI, HOCOMOCO, JASPAR, NTNU.Curated, ReMap, DoRothEA confidence B; PMID 22713854]
49. SALL4 (Sal-like protein 4) induces transcription of [this gene product] [Pavlidis2021; PMID 22934838]
50. SMAD1 (SMAD family member 1) induces transcription of [this gene product] [ExTRI, NTNU.Curated, ReMap, DoRothEA confidence D; PMID 17213321]
51. TAL1 (T-cell acute lymphocytic leukemia protein 1) induces transcription of [this gene product] [ExTRI, NTNU.Curated, PAZAR, ReMap, DoRothEA confidence B; PMID 18184866]
52. TLE3 (Transducin-like enhancer protein 3) represses transcription of [this gene product] [TRRUST; PMID 19403666]
53. TOP2B (DNA topoisomerase 2-beta) induces transcription of [this gene product] [TRRUST; PMID 24327541]
54. TP63 (Tumor protein 63) induces transcription of [this gene product] [ExTRI, NTNU.Curated, ReMap, DoRothEA confidence D; PMID 18275068]
55. TRPS1 (Zinc finger transcription factor Trps1) represses transcription of [this gene product] [Pavlidis2021, TFactS; PMID 21122804]
56. Transcription factors without a cited paper, each regulates transcription of [this gene product]: CREB1, SP1 [ReMap, RegNetwork, TRED, DoRothEA confidence B]; SPI1 [ARACNe-GTEx, ENCODE-proximal, PAZAR, ReMap, RegNetwork, TRED, DoRothEA confidence A]
57. Transcription factors without a cited paper, each induces transcription of [this gene product]: ETS1 [PAZAR, ReMap, RegNetwork, TFactS, TRED, TRRD, DoRothEA confidence A]
58. hsa-miR-181a-5p targets the mRNA of [this gene product] [miRTarBase; PMID 26580398, 36604945]
59. hsa-miR-215-5p targets the mRNA of [this gene product] [miRTarBase; PMID 26716895, 31498483]
60. hsa-miR-675 targets the mRNA of [this gene product] [miRTarBase; PMID 24388988, 26931432]
61. hsa-miR-106a targets the mRNA of [this gene product] [miRTarBase, miRecords; PMID 17589498]
62. hsa-miR-17-5p targets the mRNA of [this gene product] [miRTarBase; PMID 17589498]
63. hsa-miR-188-3p targets the mRNA of [this gene product] [miRTarBase; PMID 32671065]
64. hsa-miR-18a-5p targets the mRNA of [this gene product] [miRTarBase; PMID 25452107]
65. hsa-miR-20;hsa-miR-20a targets the mRNA of [this gene product] [miRTarBase; PMID 17589498]
66. hsa-miR-221 targets the mRNA of [this gene product] [miRTarBase; PMID 24329418]
67. hsa-miR-27a targets the mRNA of [this gene product] [miR2Disease, miRecords; PMID 19114653]
68. hsa-miR-27b targets the mRNA of [this gene product] [miRTarBase; PMID 26870610]
69. hsa-miR-29b-1-5p targets the mRNA of [this gene product] [miRTarBase; PMID 33325145]
70. hsa-miR-302b targets the mRNA of [this gene product] [ncRDeathDB; PMID 25562167]
71. hsa-miR-302b-5p targets the mRNA of [this gene product] [ncRDeathDB; PMID 25562167]
72. hsa-miR-338 targets the mRNA of [this gene product] [miRTarBase; PMID 32386260]
73. hsa-miR-423 targets the mRNA of [this gene product] [miRTarBase; PMID 33239422]
74. Small molecules without a cited paper, each acts on [this gene product]: 30323, 5291, 6253 [CancerDrugsDB]
75. Phosphorylation at Ser21 by CDK6 [SIGNOR; PMID 21059642]; CDK1 [SIGNOR; PMID 21059642]; CCNB1 [SIGNOR; PMID 21059642]; CCND3 [SIGNOR; PMID 21059642]
76. Phosphorylation at Ser48 by CDK6 [PhosphoSite]; CDK1 [PhosphoSite]
77. Phosphorylation at Thr207 by PAK4 [PhosphoSite, Sparser; PMID 32549768]
78. Methylation at Arg223 by CARM1 [SIGNOR; PMID 24332853]
79. Phosphorylation at Ser249 by HIPK2 [HPRD, KEA, PhosphoSite, REACH, Reactome, Sparser, dbPTM; PMID 169175071, 20478528, 18695000, 19690332]; CDK2 [SIGNOR; PMID 16046550]; CDK6 [SIGNOR; PMID 16046550]; MAPK1 [PhosphoSite, SIGNOR; PMID 16046550]; CDK1 [SIGNOR; PMID 16046550]
80. Phosphorylation at Ser266 by CDK2 [SIGNOR; PMID 16046550]; CDK6 [SIGNOR; PMID 16046550]; MAPK1 [PhosphoSite, SIGNOR; PMID 16046550]; CDK1 [SIGNOR; PMID 16046550]
81. Phosphorylation at Thr273 by HIPK2 [PhosphoSite, dbPTM; PMID 18695000]; CDK2 [SIGNOR; PMID 16046550]; CDK6 [SIGNOR; PMID 16046550]; MAPK1 [SIGNOR; PMID 16046550]; CDK1 [SIGNOR; PMID 16046550]
82. Phosphorylation at Ser276 by HIPK2 [HPRD, KEA, PhosphoSite, REACH, Sparser, dbPTM; PMID 16917507, 20478528, 18695000, 19690332]; CDK1 [HPRD, PhosphoSite, REACH, SIGNOR, Sparser; PMID 16046550, 17015473, 19386523, 25914884]; CDK2 [HPRD, PhosphoSite, REACH, SIGNOR; PMID 16046550, 17015473, 25914884]; CCNA2 [HPRD, PhosphoSite, REACH, SIGNOR; PMID 16046550, 17015473, 25914884]; CDK6 [HPRD, PhosphoSite, SIGNOR; PMID 16046550, 21059642]; MAPK1 [HPRD, PhosphoSite, SIGNOR; PMID 16046550]; CCND3 [SIGNOR; PMID 21059642]; MAPK3 [HPRD, PhosphoSite]
83. Phosphorylation at Ser293 by CDK2 [PhosphoSite]; CDK6 [PhosphoSite]; MAPK1 [PhosphoSite]; CDK1 [PhosphoSite]; MAPK3 [PhosphoSite]
84. Phosphorylation at Thr300 by HIPK2 [PhosphoSite]; CDK2 [PhosphoSite]; CDK6 [PhosphoSite]; MAPK1 [PhosphoSite]; CDK1 [PhosphoSite]; MAPK3 [PhosphoSite]
85. Phosphorylation at Ser303 by HIPK2 [HPRD, PhosphoSite]; CDK2 [HPRD, PhosphoSite]; CDK6 [HPRD, PhosphoSite]; MAPK1 [HPRD, PhosphoSite]; CDK1 [HPRD, PhosphoSite]; MAPK3 [HPRD, PhosphoSite]
86. Phosphorylation at Ser397 by CDK6 [SIGNOR; PMID 21059642]; CDK1 [SIGNOR; PMID 21059642]; CCNB1 [SIGNOR; PMID 21059642]; CCND3 [SIGNOR; PMID 21059642]
87. Phosphorylation at Ser424 by CDK6 [PhosphoSite]; CDK1 [PhosphoSite]
88. Phosphorylation at Ser462 by MAPK1 [PhosphoSite]; MAPK3 [PhosphoSite]
89. Binding partners, no direction known: AR [Cui2007, HPRD, NetPath, SPIKE, Wang; PMID 10521447]; CBFA2T2 [BioGRID, HPRD, SPIKE; PMID 9447981, 10675041, 16713569]; CEBPB [BioGRID, HPRD; PMID 8622667]; ELF2 [HINT, HPRD, SPIKE; PMID 10207087, 14970218, 17145710]; ELF4 [HINT, HPRD, SPIKE; PMID 10207087, 14970218, 17145710]; FOS [HINT, HPRD; PMID 11274169, 11641401]; FOXP3 [HPRD, KEGG; PMID 17377532]; JUN [HINT, HPRD; PMID 11274169, 11641401]; JUP [KEGG]; KAT6B [HPRD, SPIKE; PMID 11965546, 16713569]; NCOR2 [HINT, HPRD; PMID 16042694, 17560331]; [this gene product] [HINT, NetPath; PMID 10856244, 12377125, 16616331, 18768464]; SMAD3 [NetPath, Wang; PMID 10531362]; TAL1 [HINT, IntAct; PMID 19497860, 21179004]; WWTR1 [HPRD, Lit-BM-17; PMID 11118213]; YAP1 [BioGRID, HINT, HPRD, LMPID, Lit-BM-17; PMID 18701449, 10228168, 25283809, 18280240]

Intercellular roles and location: extracellular, intracellular
SIGNOR pathways: Acute Myeloid Leukemia
NetPath pathways: Androgen receptor (AR); Receptor activator of nuclear factor kappa-B ligand (RANKL); Transforming growth factor beta (TGF-beta) receptor

Target: RUNX1
Identifier: Q01196
Protein name: Runt-related transcription factor 1